2-Caffeoylisocitrate (cpd01874) in ModelSEED biochemistry

formula C15H11O10, charge -3, mass 351.0; SMILES O=C([O-])CC(C(=O)[O-])C(OC(=O)/C=C\c1ccc(O)c(O)c1)C(=O)[O-]; InChIKey KYSQDMNDMYECNZ-RQOWECAXSA-K

Synonyms: (E)-Caffeoylisocitrate

KEGG C02927; MetaCyc CPD-162

Formed in:
- Isocitrate + Caffeoyl-CoA <=> CoA + 2-Caffeoylisocitrate (rxn01430, EC 2.3.1.126)
- Caffeoyl-CoA + D-threo-Isocitric acid <=> CoA + 2-Caffeoylisocitrate (rxn15282, EC 2.3.1.126)
- Caffeoyl-CoA + D-erythro-Isocitric acid <=> CoA + 2-Caffeoylisocitrate (rxn15283, EC 2.3.1.126)